Organism: Homo sapiens

Subunits:
Serine/threonine-protein phosphatase PP1-alpha catalytic subunit (PPP1CA, UniProt P62136), EC 3.1.3.16. Protein phosphatase that associates with over 200 regulatory proteins to form highly specific holoenzymes which dephosphorylate hundreds of biological targets. Protein phosphatase 1 (PP1) is essential for cell division, and participates in the regulation of glycogen metabolism, muscle contractility and protein synthesis. Involved in regulation of ionic conductances and long-term synaptic plasticity. May play an important role in dephosphorylating substrates such as the postsynaptic density-associated Ca(2+)/calmodulin dependent protein kinase II. Component of the PTW/PP1 phosphatase complex, which plays a role in the control of chromatin structure and cell cycle progression during the transition from mitosis into interphase. Regulates NEK2 function in terms of kinase activity and centrosome number and splitting, both in the presence and absence of radiation-induced DNA damage. Regulator of neural tube and optic fissure closure, and enteric neural crest cell (ENCCs) migration during development.
Serine/threonine-protein phosphatase 1 regulatory subunit 10 (PPP1R10, UniProt Q96QC0). Scaffold protein which mediates the formation of the PTW/PP1 phosphatase complex by providing a binding platform to each component of the complex. The PTW/PP1 phosphatase complex plays a role in the control of chromatin structure and cell cycle progression during the transition from mitosis into interphase. Mediates interaction of WDR82 and PPP1CA. Inhibitor of PPP1CA and PPP1CC phosphatase activities. Has inhibitory activity on PPP1CA only when phosphorylated. Binds to mRNA, single-stranded DNA (ssDNA), poly(A) and poly(G) homopolymers (By similarity).

Enzyme or complex: PNUTS-PP1 complex